Organism: Mycoplasmoides genitalium (strain ATCC 33530 / DSM 19775 / NCTC 10195 / G37) (Mycoplasma genitalium)

Sub-pathway: D-glyceraldehyde 3-phosphate and glycerone phosphate from D-glucose
Step 2 of 4: Glucose-6-phosphate isomerase, gene pgi (MG111), UniProt P47357, EC 5.3.1.9
  alpha-D-glucose 6-phosphate = beta-D-fructose 6-phosphate [RHEA:11816]
  Location: Cytoplasm
  Function: Catalyzes the reversible isomerization of glucose-6-phosphate to fructose-6-phosphate.
  Evidence for the pathway: by sequence model
Step 3 of 4: Probable ATP-dependent 6-phosphofructokinase, gene pfkA (MG215), UniProt P47457, EC 2.7.1.11
  beta-D-fructose 6-phosphate + ATP = beta-D-fructose 1,6-bisphosphate + ADP + H(+) [RHEA:16109]
  Cofactors: Mg(2+)
  Location: Cytoplasm
  Function: Catalyzes the phosphorylation of D-fructose 6-phosphate to fructose 1,6-bisphosphate by ATP, the first committing step of glycolysis.
  Evidence for the pathway: by similarity
Step 4 of 4: Fructose-bisphosphate aldolase, gene fba (MG023), UniProt P47269, EC 4.1.2.13
  beta-D-fructose 1,6-bisphosphate = D-glyceraldehyde 3-phosphate + dihydroxyacetone phosphate [RHEA:14729]
  Cofactors: Zn(2+)
  Function: Catalyzes the aldol condensation of dihydroxyacetone phosphate (DHAP or glycerone-phosphate) with glyceraldehyde 3-phosphate (G3P) to form fructose 1,6-bisphosphate (FBP) in gluconeogenesis and the reverse reaction in glycolysis.

Sub-pathway: D-glyceraldehyde 3-phosphate from glycerone phosphate
Step 1 of 1: Triosephosphate isomerase, gene tpiA (MG431), UniProt P47670, EC 5.3.1.1
  D-glyceraldehyde 3-phosphate = dihydroxyacetone phosphate [RHEA:18585]
  Location: Cytoplasm
  Function: Involved in the gluconeogenesis. Catalyzes stereospecifically the conversion of dihydroxyacetone phosphate (DHAP) to D-glyceraldehyde-3-phosphate (G3P).
  Evidence for the pathway: by sequence model

Sub-pathway: pyruvate from D-glyceraldehyde 3-phosphate
Step 1 of 5: Glyceraldehyde-3-phosphate dehydrogenase, gene gapA (MG301), UniProt P47543, EC 1.2.1.12
  D-glyceraldehyde 3-phosphate + phosphate + NAD(+) = (2R)-3-phospho-glyceroyl phosphate + NADH + H(+) [RHEA:10300]
  Location: Cytoplasm
  Function: Catalyzes the oxidative phosphorylation of glyceraldehyde 3-phosphate (G3P) to 1,3-bisphosphoglycerate (BPG) using the cofactor NAD. The first reaction step involves the formation of a hemiacetal intermediate between G3P and a cysteine residue, and this hemiacetal intermediate is then oxidized to a thioester, with concomitant reduction of NAD to NADH. The reduced NADH is then exchanged with the second NAD, and the thioester is attacked by a nucleophilic inorganic phosphate to produce BPG.
  Evidence for the pathway: curator inference
Step 2 of 5: Phosphoglycerate kinase, gene pgk (MG300), UniProt P47542, EC 2.7.2.3
  (2R)-3-phosphoglycerate + ATP = (2R)-3-phospho-glyceroyl phosphate + ADP [RHEA:14801]
  Location: Cytoplasm
Step 3 of 5: 2,3-bisphosphoglycerate-independent phosphoglycerate mutase, gene gpmI (MG430), UniProt P47669, EC 5.4.2.12
  (2R)-2-phosphoglycerate = (2R)-3-phosphoglycerate [RHEA:15901]
  Cofactors: Mn(2+)
  Function: Catalyzes the interconversion of 2-phosphoglycerate and 3-phosphoglycerate.
  Evidence for the pathway: by sequence model
Step 4 of 5: Enolase, gene eno (MG407), UniProt P47647, EC 4.2.1.11
  (2R)-2-phosphoglycerate = phosphoenolpyruvate + H2O [RHEA:10164]
  Cofactors: Mg(2+)
  Location: Cytoplasm. Secreted. Cell surface
  Function: Catalyzes the reversible conversion of 2-phosphoglycerate (2-PG) into phosphoenolpyruvate (PEP). It is essential for the degradation of carbohydrates via glycolysis.
  Evidence for the pathway: by sequence model
Step 5 of 5: Pyruvate kinase, gene pyk (MG216), UniProt P47458, EC 2.7.1.40
  pyruvate + ATP = phosphoenolpyruvate + ADP + H(+) [RHEA:18157]
  Cofactors: Mg(2+), K(+)
  Regulation: Regulated by phosphoenolpyruvate substrate and is allosterically activated by ribose-5-phosphate, AMP and other nucleoside monophosphates but not by fructose-1,6-bisphosphate.

Pathway: glycolysis (carbohydrate degradation) in Mycoplasmoides genitalium (strain ATCC 33530 / DSM 19775 / NCTC 10195 / G37) (Mycoplasma genitalium).
